Regulon: NagR regulon
Species: Lactobacillus plantarum WCFS1
Database: RegPrecise 3
Biological process: N-acetylglucosamine utilization
Effector: N-acetylglucosamine-6-phosphate
Regulator family: GntR/Others
Regulator locus tag: lp_0563
Regulog: NagR - Lactobacillaceae
Regulator type: Transcription factor
Size: 6 genes in 5 operons
Method: comparative genomics reconstruction; positions are relative to the first gene's start codon

Regulated operons:
- nagB. Sites: ATTTTAGTCTAGACCAATAT at -60 (score 5.4); CAATTGGACTATACCAAACA at -39 (score 4.8). Genes: nagB (lp_0226): Glucosamine-6-phosphate deaminase (EC 3.5.99.6).
- nagE. Site: ACATTGGTCTATACACTTAG at -100 (score 4.2). Genes: nagE (lp_2531): N-acetylglucosamine and glucose PTS, EIICBA.
- nagE. Site: CCAATGGACTATACCAATAA at -97 (score 5). Genes: nagE (lp_2969): N-acetylglucosamine and glucose PTS, EIICBA.
- nagA-nagR. Site: AGTTTGGTCTATACCGATTA at -55 (score 5.2). Genes: nagA (lp_0562): N-acetylglucosamine-6-phosphate deacetylase (EC 3.5.1.25); nagR (lp_0563): Transcriptional regulator of N-Acetylglucosamine utilization, GntR family.
- glmS. Site: AGGTTAGACTAGACCAATTG at -213 (score 4.1). Genes: glmS (lp_0822): Glucosamine--fructose-6-phosphate aminotransferase [isomerizing] (EC 2.6.1.16).
